An enzyme

Reaction:
* Hydrolysis of the 3-sulfate groups of the N-sulfo-D-glucosamine 3-O-sulfate units of heparin

The enzyme described above: N-sulfoglucosamine-3-sulfatase
EC 3.1.6.15
Class: Hydrolases > Acting on ester bonds > Sulfuric-ester hydrolases
Systematic name: N-sulfo-3-sulfoglucosamine 3-sulfohydrolase
Also called: chondroitinsulfatase

Comment:
* The enzyme from Flavobacterium heparinum also hydrolyses N-acetyl-D-glucosamine 3-O-sulfate; the mammalian enzyme acts only on the disulfated residue.

History:
* EC 3.1.6.15 created 1984, modified 1989

References:
* Bruce JS et al. Flavobacterium heparinum 3-O-sulphatase for N-substituted glucosamine 3-O-sulphate. Eur J Biochem 148:359-65 (1985) PMID:3987694
* Leder IG. A novel 3-O sulfatase from human urine acting on methyl-2-deoxy-2-sulfamino-alphs-D-glucopyranoside 3-sulfate. Biochem Biophys Res Commun 94:1183-9 (1980) PMID:7396957
